MNXR172007: reaction in the MetaNetX namespace

Reaction: [Pyr1]apelin-13 (MNXM1094948) + H2O (WATER) = [Pyr1]apelin-12 (MNXM1094949) + L-phenylalanine (MNXM741664)
Mass and charge balanced.
Compounds:
- [Pyr1]apelin-13 (MNXM1094948; chebi:147415), C69H110N22O16S, charge 2, SMILES CSCC[C@H](NC(=O)[C@@H]1CCCN1C(=O)CNC(=O)[C@H](CCCC[NH3+])NC(=O)[C@H](CC1=CN=CN1)NC(=O)[C@H](CO)NC(=O)[C@H](CC(C)C)NC(=O)[C@H](CCCNC(N)=[NH2+])NC(=O)[C@@H]1CCCN1C(=O)[C@H](CCCNC(N)=[NH2+])NC(=O)[C@@H]1CCC(=O)N1)C(=O)N1CCC[C@H]1C(=O)N[C@@H](CC1=CC=CC=C1)C(=O)[O-]
- H2O (WATER; mnx:WATER), H2O, charge 0, SMILES [H]O[H]
- [Pyr1]apelin-12 (MNXM1094949; chebi:147416), C60H101N21O15S, charge 2, SMILES CSCC[C@H](NC(=O)[C@@H]1CCCN1C(=O)CNC(=O)[C@H](CCCC[NH3+])NC(=O)[C@H](CC1=CN=CN1)NC(=O)[C@H](CO)NC(=O)[C@H](CC(C)C)NC(=O)[C@H](CCCNC(N)=[NH2+])NC(=O)[C@@H]1CCCN1C(=O)[C@H](CCCNC(N)=[NH2+])NC(=O)[C@@H]1CCC(=O)N1)C(=O)N1CCC[C@H]1C(=O)[O-]
- L-phenylalanine (MNXM741664; chebi:58095), C9H11NO2, charge 0, SMILES [NH3+][C@@H](CC1=CC=CC=C1)C(=O)[O-]

The same reaction in each source database:
- Rhea 63604: [Pyr1]apelin-13 + H2O = [Pyr1]apelin-12 + L-phenylalanine
